Pathway: lipoprotein biosynthesis (diacylglyceryl transfer)
Organism: Bifidobacterium adolescentis (strain ATCC 15703 / DSM 20083 / NCTC 11814 / E194a)

Class: Protein modification

Member: Phosphatidylglycerol--prolipoprotein diacylglyceryl transferase, gene lgt (BAD_0792), UniProt A1A1J0, EC 2.5.1.145
  L-cysteinyl-[prolipoprotein] + a 1,2-diacyl-sn-glycero-3-phospho-(1'-sn-glycerol) = an S-1,2-diacyl-sn-glyceryl-L-cysteinyl-[prolipoprotein] + sn-glycerol 1-phosphate + H(+) [RHEA:56712]
  Location: Cell membrane; Multi-pass membrane protein
  Evidence for the pathway: by sequence model
